EC 3.4.21.B27: proprotein convertase 7 (BRENDA) (part 2 of 2)
Reaction: cleaves proteins typically at sites marked by the consensus Arg-Xaa-(Lys/Arg)-Arg sequence

Subunits:
- a PLC motif in the cytosolic tail of PC7 is dispensable for endosomal activity, but it is specifically required for trans-Golgi network recycling and to rescue proActivin-A cleavage in Furin-depleted B16-F1 melanoma cells; Homo sapiens [Ginefra 2018]
- x * 85000, SDS-PAGE; Homo sapiens, Rattus norvegicus [Rousselet 2011a]
- x * about 90000, SDS-PAGE; Homo sapiens [Leonhardt 2010]

Molecular weight:
- 101000 Da (SDS-PAGE, zymogen); Rattus norvegicus [Munzer 1997]
- 101000 Da (glycosylated proenzyme); Rattus norvegicus [Seidah 2004]
- 12350 Da (MALDI-TOF mass spectroscopy); Rattus norvegicus [Zhong 1999]
- 65000 Da (SDS-PAGE, truncated enzyme); Rattus norvegicus [Munzer 1997]
- 67000 Da (calculated from nucleic acid sequence); Rattus norvegicus [Tsuji 1994]
- 85000 Da (x * 85000, SDS-PAGE); Homo sapiens, Rattus norvegicus [Rousselet 2011a]
- 89000 Da (SDS-PAGE, mature enzyme); Rattus norvegicus [Munzer 1997]
- 89000 Da (mature enzyme); Rattus norvegicus [Seidah 2004]

pH optimum:
- 6-7; Rattus norvegicus [Munzer 1997]

Cloning:
- expressed in HEK-293 and COS-1 cells; Homo sapiens, Rattus norvegicus [Rousselet 2011a]
- expressed in HEK-293 cells, COS-1 cells, and Neuro2A cells; Homo sapiens [Rousselet 2011b]
- expressed in Schneider 2 cells; Homo sapiens [Fugere 2007]
- gene pcsk7, DNA and amino acid sequence determination and analysis, sequence comparison,expression analysis; Danio rerio [Turpeinen 2013]
- gene SPC7, DNA and amino acid sequence determination and analysis; Xenopus laevis [Senturker 2012]
- isoform PC7A; Rattus norvegicus [Tsuji 1994]
- isoform PC7B, lacking a 39bp segment compared to PC7A; Rattus norvegicus [Tsuji 1994]
- recombinant enzyme expression of wild-type enzyme mutant enzymes in HuH-7 cells, also expression of the wild-type enzyme in Hep-G2 cells, HEK-293 cells, K-562 cells, CHO cells, and COS-1 cells, functional co-expression with the human transferrin receptor 1 substrate; Homo sapiens [Guillemot 2013]
- the distribution of proprotein convertase (PC) activities at the tissue level are monitored by introduction of biosensor CLIP (cell-linked indicator of proteolysis). CLIP v.3 is suitable for ratiometric imaging without interference by FRET, whereas CLIP v.4 can be used as a FRET-based biosensor to quantify PC activities in specific intracellular vesicles, enzyme and CLIP expression in HEK-293T cells. Fusion to the cytosolic tail of PC7 directs CLIP v.4 to compartments that harbor furin activity, but not full-length proprotein convertase 7 (PC7). Overexpressed PC7 cleaves trans-Golgi network/endosomal CLIP v.4 variants; Homo sapiens [Ginefra 2018]
- wild-type and truncated form; Rattus norvegicus [Munzer 1997]

Purification:
- Mono Q HR column chromatography, HIC 6FF column chromatography, and Superdex 200 gel filtration; Homo sapiens [Fugere 2007]

Application:
- compartment-specific biosensors can be used to gain insight into the regulation of proprotein convertase (PC) trafficking and to map the tropism of PC-specific inhibitors; Homo sapiens [Ginefra 2018]
- medicine (PCSK7 rs236918 C allele is a risk factor for cirrhosis development in Italian patients with HFE-hemochromatosis); Homo sapiens [Pelucchi 2016]
- medicine (may have a role in immunity or in defence mechanisms); Mus musculus [Seidah 2004]
- medicine (plays a role in Alzheimer´s disease by participating in the non-amyloidogenic pathway through the activation of alpha-secretase, can also contribute to pro-parathyroid hormone activation, could participate in the activation of viral surface glycoproteins including the HIV gp160 type I glycoprotein, seems likely that perturbance of the levels of PC7 could lead to cancer of lymphatic tissues, could be important in cell proliferation); Homo sapiens [Seidah 2004]

Names used:
- furin; Homo sapiens [Ginefra 2018]
- LPC; Homo sapiens [Seidah 2004]
- lymphoma PC; Homo sapiens [Seidah 2004]
- PC-7; Homo sapiens [Page 2007]
- PC7; Rattus norvegicus, Mammalia, Homo sapiens, Mus musculus [Tsuji 1994, Nakayama 1997, Bhattacharjya 2000, Zhong 1999, Cammisotto 2006, Seidah 2004, Fugere 2007, Freyer 2007, Padua 2008, Jarvinen 2010, Rousselet 2011a, Rousselet 2011b, Leonhardt 2010, Guillemot 2013, Ginefra 2018, Declercq 2017, Bessonnard 2015]
- PC7 (also known as PC8, LPC, SPC7, or PCSK7); Xenopus laevis [Nelsen 2009]
- PC7A; Rattus norvegicus [Tsuji 1994]
- PC7B; Rattus norvegicus [Tsuji 1994]
- PCSK7; Danio rerio, Homo sapiens [Turpeinen 2013, Ginefra 2018, Pelucchi 2016]
- Proprotein convertase; Homo sapiens [Ginefra 2018]
- proprotein convertase 7; Homo sapiens [Guillemot 2013]
- proprotein convertase PCSK7; Homo sapiens [Schwienbacher 2013]
- proprotein convertase subtilisin/kexin type 7; Danio rerio [Turpeinen 2013]
- rPC7; Rattus norvegicus [Munzer 1997]
- S08.077 (Merops ID); Rattus norvegicus [Zhong 1999]
- SPC7; Xenopus laevis [Senturker 2012]
- subtilisin-like proprotein convertase 7; Xenopus laevis [Senturker 2012]

References:
[Tsuji 1994] Tsuji, A.; Hine, C.; Mori, K.; Tamai, Y.; Higashine, K.; Nagamune, H.; Matsuda, Y. A novel member, PC7, of the mammalian kexin-like protease family: homology to PACE4A, its brain-specific expression and identification of isoforms (1994), Biochem. Biophys. Res. Commun., 202, 1452-1459.
[Nakayama 1997] Nakayama, K. Furin: a mammalian subtilisin/Kex2p-like endoprotease involved in processing of a wide variety of precursor proteins (1997), Biochem. J., 327, 625-635.
[Bhattacharjya 2000] Bhattacharjya, S.; Xu, P.; Zhong, M.; Chretien, M.; Seidah, N.G.; Ni, F. Inhibitory activity and structural characterization of a C-terminal peptide fragment derived from the prosegment of the proprotein convertase PC7 (2000), Biochemistry, 39, 2868-2877.
[Munzer 1997] Munzer, J.S.; Basak, A.; Zhong, M.; Mamarbachi, A.; Hamelin, J.; Savaria, D.; Lazure, C.; Hendy, G.N.; Benjannet, S.; Chretien, M.; Seidah, N.G. In vitro characterization of the novel proprotein convertase PC7 (1997), J. Biol. Chem., 272, 19672-19681.
[Zhong 1999] Zhong, M.; Munzer, J.S.; Basak, A.; Benjannet, S.; Mowla, S.J.; Decroly, E.; Chretien, M.; Seidah, N.G. The prosegments of furin and PC7 as potent inhibitors of proprotein convertases. In vitro and ex vivo assessment of their efficacy and selectivity (1999), J. Biol. Chem., 274, 33913-33920.
[Cammisotto 2006] Cammisotto, P.G.; Gingras, D.; Renaud, C.; Levy, E.; Bendayan, M. Secretion of soluble leptin receptors by exocrine and endocrine cells of the gastric mucosa (2006), Am. J. Physiol. Gastrointest. Liver Physiol., 290, G242-G249.
[Seidah 2004] Seidah, N.G.; Chretien, M. Proprotein convertase 7 (2004), Handbook of Proteolytic Enzymes (Barrett, A. J. , Rawlings, N. D. , Woessner, J. F. , Eds. ) Academic Press, 2, 1877-1880.
[Page 2007] Page, R.E.; Klein-Szanto, A.J.; Litwin, S.; Nicolas, E.; Al-Jumaily, R.; Alexander, P.; Godwin, A.K.; Ross, E.A.; Schilder, R.J.; Bassi, D.E. Increased expression of the pro-protein convertase furin predicts decreased survival in ovarian cancer (2007), Cell. Oncol., 29, 289-299.
[Fugere 2007] Fugere, M.; Appel, J.; Houghten, R.A.; Lindberg, I.; Day, R. Short polybasic peptide sequences are potent inhibitors of PC5/6 and PC7: use of positional scanning-synthetic peptide combinatorial libraries as a tool for the optimization of inhibitory sequences (2007), Mol. Pharmacol., 71, 323-332.
[Freyer 2007] Freyer, C.; Kilpatrick, L.M.; Salamonsen, L.A.; Nie, G. Pro-protein convertases (PCs) other than PC6 are not tightly regulated for implantation in the human endometrium (2007), Reproduction, 133, 1189-1197.
[Padua 2008] Padua, M.B.; Hansen, P.J. Regulation of DNA synthesis and the cell cycle in human prostate cancer cells and lymphocytes by ovine uterine serpin (2008), BMC Cell Biol., 9, 5.
[Jarvinen 2010] Jarvinen, M.; Chinnaswamy, K.; Sturtevant, A.; Hatley, N.; Sucic, J. Effects of age and retinal degeneration on the expression of proprotein convertases in the visual cortex (2010), Brain Res., 1317, 1-12.
[Nelsen 2009] Nelsen, S.M.; Christian, J.L. Site-specific cleavage of BMP4 by furin, PC6, and PC7 (2009), J. Biol. Chem., 284, 27157-27166.
[Rousselet 2011a] Rousselet, E.; Benjannet, S.; Hamelin, J.; Canuel, M.; Seidah, N. The proprotein convertase PC7: Unique zymogen activation and trafficking pathways (2011), J. Biol. Chem., 286, 2728-2738.
[Rousselet 2011b] Rousselet, E.; Benjannet, S.; Marcinkiewicz, E.; Asselin, M.; Lazure, C.; Seidah, N. Proprotein convertase PC7 enhances the activation of the EGF receptor pathway through processing of the EGF precursor (2011), J. Biol. Chem., 286, 9185-9195.
[Leonhardt 2010] Leonhardt, R.; Fiegl, D.; Rufer, E.; Karger, A.; Bettin, B.; Knittler, M. Post-endoplasmic reticulum rescue of unstable MHC class I requires proprotein convertase PC7 (2010), J. Immunol., 184, 2985-2998.
[Guillemot 2013] Guillemot, J.; Canuel, M.; Essalmani, R.; Prat, A.; Seidah, N.G. Implication of the proprotein convertases in iron homeostasis: proprotein convertase 7 sheds human transferrin receptor 1 and furin activates hepcidin (2013), Hepatology, 57, 2514-2524.
[Schwienbacher 2013] Schwienbacher, C.; Serafin, A.; Zanon, A.; Pramstaller, P.; Pichler, I.; Hicks, A. Involvement of proprotein convertase PCSK7 in the regulation of systemic iron homeostasis (2013), Hepatology, 58, 1860-1861.
[Turpeinen 2013] Turpeinen, H.; Oksanen, A.; Kivinen, V.; Kukkurainen, S.; Uusimaeki, A.; Raemet, M.; Parikka, M.; Hytoenen, V.P.; Nykter, M.; Pesu, M. Proprotein convertase subtilisin/kexin type 7 (PCSK7) is essential for the zebrafish development and bioavailability of transforming growth factor beta1a (TGFbeta1a) (2013), J. Biol. Chem., 288, 36610-36623.
[Senturker 2012] Senturker, S.; Thomas, J.T.; Mateshaytis, J.; Moos, M. A homolog of subtilisin-like proprotein convertase 7 is essential to anterior neural development in Xenopus (2012), PLoS ONE, 7, e39380.
[Ginefra 2018] Ginefra, P.; Filippi, B.G.H.; Donovan, P.; Bessonnard, S.; Constam, D.B. Compartment-specific biosensors reveal a complementary subcellular distribution of bioactive furin and PC7 (2018), Cell Rep., 22, 2176-2189 .
[Declercq 2017] Declercq, J.; Ramos-Molina, B.; Sannerud, R.; Brouwers, B.; Pruniau, V.P.E.G.; Meulemans, S.; Plets, E.; Annaert, W.; Creemers, J.W.M. Endosome to trans-Golgi network transport of Proprotein Convertase 7 is mediated by a cluster of basic amino acids and palmitoylated cysteines (2017), Eur. J. Cell Biol., 96, 432-439 .
[Bessonnard 2015] Bessonnard, S.; Mesnard, D.; Constam, D. PC7 and the related proteases Furin and Pace4 regulate E-cadherin function during blastocyst formation (2015), J. Cell Biol., 210, 1185-1197 .
[Pelucchi 2016] Pelucchi, S.; Galimberti, S.; Greni, F.; Rametta, R.; Mariani, R.; Pelloni, I.; Girelli, D.; Busti, F.; Ravasi, G.; Valsecchi, M.G.; Valenti, L.; Piperno, A. Proprotein convertase 7 rs236918 associated with liver fibrosis in Italian patients with HFE-related hemochromatosis (2016), J. Gastroenterol. Hepatol., 31, 1342-1348 .